rebaudioside E (cpd38608) in ModelSEED biochemistry

formula C44H70O23, charge 0; SMILES C=C1C[C@@]23CC[C@H]4[C@@](C)(CCC[C@@]4(C)C(=O)O[C@@H]4O[C@H](CO)[C@@H](O)[C@H](O)[C@H]4O[C@@H]4O[C@H](CO)[C@@H](O)[C@H](O)[C@H]4O)[C@@H]2CC[C@]1(O[C@@H]1O[C@H](CO)[C@@H](O)[C@H](O)[C@H]1O[C@@H]1O[C@H](CO)[C@@H](O)[C@H](O)[C@H]1O)C3; InChIKey RLLCWNUIHGPAJY-SFUUMPFESA-N

Synonyms: (-)-rebaudioside E; (2S,3R,4S,5S,6R)-4,5-dihydroxy-6-(hydroxymethyl)-3-{[(2S,3R,4S,5S,6R)-3,4,5-trihydroxy-6-(hydroxymethyl)tetrahydro-2H-pyran-2-yl]oxy}tetrahydro-2H-pyran-2-yl (4R,4aS,6aR,9S,11aR,11bS)-9-{[(2S,3R,4S,5S,6R)-4,5-dihydroxy-6-(hydroxymethyl)-3-{[(2S,3R,4S,5S,6R)-3,4,5-trihydroxy-6-(hydroxymethyl)tetrahydro-2H-pyran-2-yl]oxy}tetrahydro-2H-pyran-2-yl]oxy}-4,11b-dimethyl-8-methylenetetradecahydro-6a,9-methanocyclohepta[a]naphthalene-4-carboxylate; 2-O-beta-D-glucopyranosyl-1-O-({(4R,4aS,6aR,9S,11aR,11bS)-9-[(2-O-beta-D-glucopyranosyl-beta-D-glucopyranosyl)oxy]-4,11b-dimethyl-8-methylenetetradecahydro-6a,9-methanocyclohepta[a]naphthalen-4-yl}carbonyl)-beta-D-glucopyranose

ChEBI 145018

Formed in:
- UDP-glucose + Stevioside <=> UDP + H+ + rebaudioside E (rxn55121)
Consumed in:
- UDP-glucose + rebaudioside E <=> UDP + H+ + rebaudioside D (rxn55123)